Nafcillin
Homo sapiens, Comparative Toxicogenomics Database, MeSH D009254

Nafcillin results in increased activity of protein:
- CASP3 (PMID 30876886)
- NR1I2 (PMID 25455453)

Nafcillin results in increased expression of mRNA:
- CYP3A4 (PMID 18505790)

Nafcillin results in increased expression of protein:
- CYP3A4 (PMID 18505790)

Interactions in context:
- [Nafcillin co-treated with IL1B protein] results in increased activity of CASP3 protein (PMID 30876886)
- [Nafcillin co-treated with IL6 protein] results in increased activity of CASP3 protein (PMID 30876886)
- [Nafcillin co-treated with [TNF protein co-treated with IL6 protein co-treated with IL1B protein]] results in increased activity of CASP3 protein (PMID 30876886)
- [Nafcillin co-treated with TNF protein] results in increased activity of CASP3 protein (PMID 30876886)
- [TNF protein co-treated with IL6 protein co-treated with IL1B protein] promotes the reaction [Nafcillin results in increased activity of CASP3 protein] (PMID 30876886)

Effects on cell and tissue processes:
- [Nafcillin affects efflux transmembrane transporter activity] which results in decreased export of Taurocholic Acid, in Hepatocytes, Cell Line, Tumor (PMID 30876886)
